Activation of aryl hydrocarbon receptor by microbial tryptophan metabolites
Microbial metabolites and their influence on the tumor microenvironment. Huanglin Duan, et al. Front Immunol. 2025;16(NA). PMC12488609, F3

Activation of aryl hydrocarbon receptor by microbial tryptophan metabolites. Tryptophan-derived microbiota metabolites exhibit diverse effects on AhR activation: Indole, generated from tryptophan metabolism by Lactobacillus, activates AhR in TAMs, correlating with disease progression and immunosuppression. Furthermore, outer membrane vesicles from Fusobacterium nucleatum remodel the tryptophan metabolism pathway in TAMs, inducing an immunosuppressive microenvironment that drives resistance to tumor immunotherapy. Similarly, indole derivatives (ILA and IAld) produced by gut microbiota (primarily Lactobacillus) activate AhR in TAMs, promoting an immunosuppressive phenotype that suppresses CD8+ T cell anti-tumor activity and ultimately fosters the growth of pancreatic ductal adenocarcinoma.3-IAld strengthens the intestinal barrier and controls inflammation via the AhR/IL-22 axis. I3A from Limosilactobacillus reuteri activates AhR in CD8+ T cells, promoting IFN-γ production to enhance immunotherapy efficacy; it also modulates T cell differentiation through AhR. ILA, produced by Bifidobacterium breve, acts as an AhR ligand to protect the intestinal barrier, suppress inflammation, and regulate macrophage polarization. Jianpi Jiedu Decoction inhibits TAM polarization via the tryptophan metabolism-AhR pathway, while kynurenine, produced by oral microbiota under stress, activates AhR leading to CD8+ T cell exhaustion and promotion of tumor progression. (TAMs, tumor-associated macrophages; 3-IAld, 3-Indolealdehyde, I3A, indole-3-aldehyde; IFN-γ, interferon-γ; ILA, indole-3-lactic acid; OMVs, outer membrane vesicles)

Possible Homo sapiens genes, matched automatically to the figure's text: CD4, AHR, TAM
